A KEGG ortholog group

Pathways
* FoxO signaling pathway (map04068)
* AMPK signaling pathway (map04152)
* Insulin signaling pathway (map04910)
* Adipocytokine signaling pathway (map04920)
* Type II diabetes mellitus (map04930)
* Insulin resistance (map04931)
* Diabetic cardiomyopathy (map05415)

Functional classification
* KEGG Orthology (KO) > Brite Hierarchies > Protein families: signaling and cellular processes > Transporters
* Transporters > Solute carrier family (SLC) > SLC2: Facilitative GLUT transporter
* Transporters > Major facilitator superfamily (MFS) > Sugar transporters > Sugar porter (SP) family

This ortholog is MFS transporter, SP family, solute carrier family 2 (facilitated glucose transporter), member 4.
KEGG ortholog K07191
Symbol: SLC2A4, GLUT4

Genes in model organisms
* Homo sapiens (human): SLC2A4
* Mus musculus (house mouse): Slc2a4
* Rattus norvegicus (rat): Slc2a4

Cross-references
* GO: 0005355
* TC: 2.A.1.1

References
* Birnbaum MJ. Identification of a novel gene encoding an insulin-responsive glucose transporter protein. Cell 57:305-15 (1989) PMID:2649253
* Zhao FQ and Keating AF. Functional properties and genomics of glucose transporters. Curr Genomics 8:113-28 (2007) doi:10.2174/138920207780368187
* Wood IS and Trayhurn P. Glucose transporters (GLUT and SGLT): expanded families of sugar transport proteins. Br J Nutr 89:3-9 (2003) doi:10.1079/BJN2002763
